Nicotinamide riboside transporter pnuC (pnuC, b0751, UniProt P0AFK2)

Organism: Escherichia coli K-12 MG1655
Location: Cell inner membrane; Multi-pass membrane protein
General function: Involved in transport
Specific function: Required for nicotinamide riboside transport across the inner membrane

Metabolites
Nicotinamide riboside; Nicotinamide ribotide

Gene Ontology
Component: cell part; membrane
Process: establishment of localization; transport

References
PMID 9278503, PMID 15919996, PMID 2841129, PMID 2198247, PMID 16738553, PMID 8905232, PMID 15561822